an alpha-Neu5Ac-(2->3)-6-O-sulfo-beta-D-Gal-(1->4)-6-O-sulfo-beta-D-GlcNAc-(1->3)-beta-D-Gal-(1->4)-beta-D-GlcNAc-(1->3)-beta-D-Gal-(1->4)-beta-D-GlcNAc derivative + 3'-phosphoadenylyl sulfate = an alpha-Neu5Ac-(2->3)-6-O-sulfo-beta-D-Gal-(1->4)-6-O-sulfo-beta-D-GlcNAc-(1->3)-6-O-sulfo-beta-D-Gal-(1->4)-beta-D-GlcNAc-(1->3)-beta-D-Gal-(1->4)-beta-D-GlcNAc derivative + adenosine 3',5'-bisphosphate + H(+)
Rhea reaction RHEA:83175

Participants:
- an alpha-Neu5Ac-(2->3)-6-O-sulfo-beta-D-Gal-(1->4)-6-O-sulfo-beta-D-GlcNAc-(1->3)-beta-D-Gal-(1->4)-beta-D-GlcNAc-(1->3)-beta-D-Gal-(1->4)-beta-D-GlcNAc derivative [α-Neu5Ac-(2→3)-6-O-sulfo-β-D-Gal-(1→4)-6-O-sulfo-β-D-GlcNAc-(1→3)-β-D-Gal-(1→4)-β-D-GlcNAc-(1→3)-β-D-Gal-(1→4)-β-D-GlcNAc(3−)]: CHEBI:232737; formula C53H84N4O45S2R, charge -3; SMILES *O[C@@H]1O[C@H](CO)[C@@H](O[C@@H]2O[C@H](CO)[C@H](O)[C@H](O[C@@H]3O[C@H](CO)[C@@H](O[C@@H]4O[C@H](CO)[C@H](O)[C@H](O[C@@H]5O[C@H](COS(=O)(=O)[O-])[C@@H](O[C@@H]6O[C@H](COS(=O)(=O)[O-])[C@H](O)[C@H](O[C@]7(C(=O)[O-])C[C@H](O)[C@@H](NC(C)=O)[C@H]([C@H](O)[C@H](O)CO)O7)[C@H]6O)[C@H](O)[C@H]5NC(C)=O)[C@H]4O)[C@H](O)[C@H]3NC(C)=O)[C@H]2O)[C@H](O)[C@H]1NC(C)=O
- 3'-phosphoadenylyl sulfate [3'-phosphonato-5'-adenylyl sulfate(4−)]: CHEBI:58339; formula C10H11N5O13P2S, charge -4; SMILES Nc1ncnc2c1ncn2[C@@H]1O[C@H](COP(=O)([O-])OS(=O)(=O)[O-])[C@@H](OP(=O)([O-])[O-])[C@H]1O
- an alpha-Neu5Ac-(2->3)-6-O-sulfo-beta-D-Gal-(1->4)-6-O-sulfo-beta-D-GlcNAc-(1->3)-6-O-sulfo-beta-D-Gal-(1->4)-beta-D-GlcNAc-(1->3)-beta-D-Gal-(1->4)-beta-D-GlcNAc derivative [α-Neu5Ac-(2→3)-6-O-sulfo-β-D-Gal-(1→4)-6-O-sulfo-β-D-GlcNAc-(1→3)-6-O-sulfo-β-D-Gal-(1→4)-β-D-GlcNAc-(1→3)-β-D-Gal-(1→4)-β-D-GlcNAc(4−)]: CHEBI:232738; formula C53H83N4O48S3R, charge -4; SMILES *O[C@@H]1O[C@H](CO)[C@@H](O[C@@H]2O[C@H](CO)[C@H](O)[C@H](O[C@@H]3O[C@H](CO)[C@@H](O[C@@H]4O[C@H](COS(=O)(=O)[O-])[C@H](O)[C@H](O[C@@H]5O[C@H](COS(=O)(=O)[O-])[C@@H](O[C@@H]6O[C@H](COS(=O)(=O)[O-])[C@H](O)[C@H](O[C@]7(C(=O)[O-])C[C@H](O)[C@@H](NC(C)=O)[C@H]([C@H](O)[C@H](O)CO)O7)[C@H]6O)[C@H](O)[C@H]5NC(C)=O)[C@H]4O)[C@H](O)[C@H]3NC(C)=O)[C@H]2O)[C@H](O)[C@H]1NC(C)=O
- adenosine 3',5'-bisphosphate [adenosine 3',5'-bismonophosphate(4−)]: CHEBI:58343; formula C10H11N5O10P2, charge -4; SMILES Nc1ncnc2c1ncn2[C@@H]1O[C@H](COP(=O)([O-])[O-])[C@@H](OP(=O)([O-])[O-])[C@H]1O
- H(+) [hydron]: CHEBI:15378; formula H, charge 1; SMILES [H+]
Reaction SMILES (left to right): *O[C@@H]1O[C@H](CO)[C@@H](O[C@@H]2O[C@H](CO)[C@H](O)[C@H](O[C@@H]3O[C@H](CO)[C@@H](O[C@@H]4O[C@H](CO)[C@H](O)[C@H](O[C@@H]5O[C@H](COS(=O)(=O)[O-])[C@@H](O[C@@H]6O[C@H](COS(=O)(=O)[O-])[C@H](O)[C@H](O[C@]7(C(=O)[O-])C[C@H](O)[C@@H](NC(C)=O)[C@]([H])([C@H](O)[C@H](O)CO)O7)[C@H]6O)[C@H](O)[C@H]5NC(C)=O)[C@H]4O)[C@H](O)[C@H]3NC(C)=O)[C@H]2O)[C@H](O)[C@H]1NC(C)=O.NC1=NC=NC2=C1N=CN2[C@@H]1O[C@H](COP(=O)([O-])OS(=O)(=O)[O-])[C@@H](OP(=O)([O-])[O-])[C@H]1O>>*O[C@@H]1O[C@H](CO)[C@@H](O[C@@H]2O[C@H](CO)[C@H](O)[C@H](O[C@@H]3O[C@H](CO)[C@@H](O[C@@H]4O[C@H](COS(=O)(=O)[O-])[C@H](O)[C@H](O[C@@H]5O[C@H](COS(=O)(=O)[O-])[C@@H](O[C@@H]6O[C@H](COS(=O)(=O)[O-])[C@H](O)[C@H](O[C@]7(C(=O)[O-])C[C@H](O)[C@@H](NC(C)=O)[C@]([H])([C@H](O)[C@H](O)CO)O7)[C@H]6O)[C@H](O)[C@H]5NC(C)=O)[C@H]4O)[C@H](O)[C@H]3NC(C)=O)[C@H]2O)[C@H](O)[C@H]1NC(C)=O.NC1=NC=NC2=C1N=CN2[C@@H]1O[C@H](COP(=O)([O-])[O-])[C@@H](OP(=O)([O-])[O-])[C@H]1O.[H+]
Status: approved, chemically balanced.
General form of 1 reaction(s):
- an N(4)-{alpha-Neu5Ac-(2->6)-beta-D-Gal-(1->4)-beta-D-GlcNAc-(1->2)-alpha-D-Man-(1->3)-[alpha-Neu5Ac-(2->3)-6-O-sulfo-beta-D-Gal-(1->4)-6-O-sulfo-beta-D-GlcNAc-(1->3)-beta-D-Gal-(1->4)-beta-D-GlcNAc-(1->3)-beta-D-Gal-(1->4)-beta-D-GlcNAc-(1->2)-alpha-D-Man-(1->6)]-beta-D-Man-(1->4)-beta-D-GlcNAc-(1->4)-beta-D-GlcNAc}-L-asparaginyl-[protein] + 3'-phosphoadenylyl sulfate = an N(4)-{alpha-Neu5Ac-(2->6)-beta-D-Gal-(1->4)-beta-D-GlcNAc-(1->2)-alpha-D-Man-(1->3)-[alpha-Neu5Ac-(2->3)-6-O-sulfo-beta-D-Gal-(1->4)-6-O-sulfo-beta-D-GlcNAc-(1->3)-6-O-sulfo-beta-D-Gal-(1->4)-beta-D-GlcNAc-(1->3)-beta-D-Gal-(1->4)-beta-D-GlcNAc-(1->2)-alpha-D-Man-(1->6)]-beta-D-Man-(1->4)-beta-D-GlcNAc-(1->4)-beta-D-GlcNAc}-L-asparaginyl-[protein] + adenosine 3',5'-bisphosphate + H(+) (RHEA:83087)

Literature: PMID:38034954
